Pathway: ethanol degradation
Organism: Agaricus bisporus (White button mushroom)

Class: Alcohol metabolism

Sub-pathway: acetate from ethanol
Step 2 of 2: Aldehyde dehydrogenase, gene aldA, UniProt O74187, EC 1.2.1.3
  an aldehyde + NAD(+) + H2O = a carboxylate + NADH + 2 H(+) [RHEA:16185]
